# Cilium biogenesis/degradation
Organism: Homo sapiens
Source: UniProt keyword, keyword

Members (201):
ACTR3, AHI1, AK7, AKAP4, ALPK1, ARL6, ARMC9, ASAP1, ATP6V0D1, ATP6V1D, AURKA, B9D1, B9D2, BBIP1, BBS1, BBS2, BBS4, BBS5, BBS7, BBS9, C2CD3, CAMSAP3, CATIP, CBY1, CC2D2A, CCDC13, CCDC15, CCDC28B, CCDC32, CCDC61, CCDC66, CCDC78, CCDC88A, CCNO, CCP110, CDK10, CEP126, CEP131, CEP152, CEP162, CEP164, CEP19, CEP20, CEP250, CEP290, CEP295, CEP41, CEP43, CEP78, CEP83
CEP89, CEP97, CFAP126, CFAP206, CFAP221, CFAP263, CFAP410, CFAP43, CFAP46, CFAP53, CFAP54, CFAP58, CFAP65, CIBAR1, CIBAR2, CILK1, CIMAP3, CLUAP1, CPLANE1, CPLANE2, CROCC, CUL3, DCDC2, DEUP1, DNAAF19, DNAAF3, DNAAF5, DNAH9, DNAI1, DNAI2, DNAJB13, DYNC2H1, DYNC2I1, DYNC2LI1, DZIP1, E2F4, E2F5, EHD1, EHD3, ENKD1, ENTR1, FAM149B1, FAM161A, FBF1, FHDC1, FLNA, FOXJ1, FUZ, GPR22, GSN
HAP1, HYLS1, IFT122, IFT140, IFT20, IFT43, IFT52, IFT70A, IFT70B, IFT74, IFT81, IFT88, INTU, IQCB1, IQUB, JHY, KCTD17, KIAA0586, KIF24, KIF27, KIF3A, LRRC56, MACIR, MARK4, MCIDAS, MKS1, NDUFAF2, NEK1, NPHP1, NUBP1, NUBP2, OCRL, ODAD2, ODAD3, ODF2L, OFD1, PARVA, PCM1, PDCL, PKN2, PLA2G3, POC1A, POC1B, PRICKLE3, PTPDC1, PTPN23, RAB34, RAB8A, RABEP2, RABL2B
RFX2, RO60, RP1, RP1L1, RPGR, RSPH4A, RSPH9, SAXO1, SDCCAG8, SNAP29, SNX10, SPAG16, SPAG17, SPAG6, SPEF1, SSX2IP, STK36, TAPT1, TBC1D31, TCHP, TCTN1, TCTN2, TCTN3, TEKT2, TEKT4, TMEM107, TMEM138, TMEM17, TMEM216, TMEM231, TMEM232, TMEM237, TMEM67, TOGARAM1, TRAF3IP1, TRAPPC14, TTBK2, TTC12, TTC17, TTC8, TUBD1, TWF2, TXNDC15, UBXN10, UNC119B, WDPCP, WDR19, WDR35, WDR90, WRAP73
WTIP